proxyfan
Rattus norvegicus, Comparative Toxicogenomics Database, MeSH C417965

Interactions in context:
- proxyfan analog binds to and results in increased activity of HRH3 protein (PMID 12706455)
